uncharacterized protein
KEGG ortholog K06929

[Functional classification]
* KEGG Orthology (KO) > Not Included in Pathway or Brite > Poorly characterized > Function unknown

[Genes in model organisms]
* Escherichia coli K-12 MG1655: yccU
* Bacillus subtilis subsp. subtilis 168: yneT

[Cross-references]
* COG: COG1832
